Cd8a: innate immunity interactions
Curated in InnateDB. Organism: Mus musculus.

Zap70 physically interacts with Cd8a (physical interaction). coimmunoprecipitation, T cell, hybridoma cell line, PMID 15143214